Renal filtration enabled by ctns Drer
GO-CAM causal activity model. Organism: Danio rerio.
Gene products: ctns

Activities:
1. activity of ctns [mutant phenotype: PMID 37452023]
   is causally upstream of or within renal filtration [mutant phenotype: PMID 37452023]